1-22:0-2-18:3-phosphatidylethanolamine (cpd25228) in ModelSEED biochemistry

formula C45H84NO8P, charge 0, mass 797.0; SMILES CC/C=C\C/C=C\C/C=C\CCCCCCCC(=O)O[C@H](COC(=O)CCCCCCCCCCCCCCCCCCCCC)COP(=O)([O-])OCC[NH3+]; InChIKey YPNBTCGXMZRYQA-VFTHXXHWSA-N

Synonyms: 1-docosanoyl-2-(9Z,12Z,15Z-octadecatrienoyl)-sn-glycero-3-phosphoethanolamine; 22:0-18:3-PE; phosphatidylethanolamine (1-22:0-2-18:3)

MetaCyc CPD-8391

Formed in:
- H2O [inside] + ATP [inside] + 1-22:0-2-18:3-phosphatidylethanolamine [inside] => ADP [inside] + Phosphate [inside] + H+ [inside] + 1-22:0-2-18:3-phosphatidylethanolamine [outside] (rxn18319, EC 3.6.3.1)
- H+ + 1-22:0-2-18:3-phosphatidylserine => CO2 + 1-22:0-2-18:3-phosphatidylethanolamine (rxn36976, EC 4.1.1.65)
Consumed in:
- L-Serine + 1-22:0-2-18:3-phosphatidylethanolamine <=> Aminoethanol + 1-22:0-2-18:3-phosphatidylserine (rxn23694, EC 2.7.8.29)